LINC02237 (Homo sapiens): relations recorded in Comparative Toxicogenomics Database

LINC02237 is affected by benzo[e]pyrene [PMID 30157460]; methapyrilene [PMID 30157460].